RPL10 (ribosomal protein L10)
Signalling relations curated in SPIKE. Organism: Homo sapiens.

Member of: Ribosomal proteins (family); 60S ribosomal complex (complex)
Interacts with: STAU1 (Y2H) [PMID 17145710]; TBPL1 (IP) [PMID 16169070]; MAP3K1 (Y2H) [PMID 14743216, 17145710]; MAP4K4 [PMID 14743216]; MAP3K14 (Y2H) [PMID 14743216, 17145710]; GRB2 (Y2H) [PMID 17145710]; BAG6 (IP) [PMID 16713569]